Organism: Homo sapiens
Source: CellChatDB v2

Ligand -> receptor pairs (+ joins subunits):
1. MADCAM1 -> ITGA4+ITGB7 (cell-cell contact; KEGG: hsa04514; PMID 7517418)

Ligand-side genes: MADCAM1 (Mucosal addressin cell adhesion molecule 1)
Receptor genes: ITGA4 (Integrin alpha-4); ITGB7 (Integrin beta-7)

Signalling family: MADCAM signalling